Curated chemical-gene interactions, Comparative Toxicogenomics Database
Organism: Rattus norvegicus

The compound results in increased expression of protein:
- Apoh, Fga, Fgg, Hp, Igg-2a, Tf (PMID 30389396)
- Cxcl1, Il6, Tnf (PMID 29272548)
- Alb, Fos (PMID 35500718)
- Aif1 (PMID 28329845)
- Cdkn2a (PMID 38745692)

The compound results in increased expression of mRNA:
- Fos, Fosb, Homer1, Ptgs2, Tnf (PMID 35500718)
- Ccl2, Il1b, Il6, Osm (PMID 28782715)

The compound results in decreased expression of protein:
- Hp, Tf (PMID 30389396)
- Bdnf (PMID 32592718)
- Fkbp1b (PMID 30859209)
- Rbfox3 (PMID 21513723)

The compound results in decreased activity of protein:
- Ache (PMID 1609424)
- Bche (PMID 1276991)
- Pnpla6 (PMID 7713347)

The compound results in increased expression of protein alternative form:
- Fosb (PMID 35500718)
- Xdh (PMID 9789800)

The compound analog results in decreased activity of protein:
- Ache (PMID 7178195)

The compound results in decreased expression of mRNA:
- Ache (PMID 24291005)

Interactions in context:
- diacetylmonoxime inhibits the reaction [the compound results in decreased activity of BCHE protein] (PMID 1276991)
- Ketamine inhibits the reaction [the compound results in decreased expression of BDNF protein] (PMID 32592718)
- Corticosterone promotes the reaction [the compound results in increased expression of CCL2 mRNA] (PMID 28782715)
- AEOL 10150 inhibits the reaction [the compound results in increased expression of CXCL1 protein] (PMID 29272548)
- Corticosterone promotes the reaction [the compound results in increased expression of IL1B mRNA] (PMID 28782715)
- AEOL 10150 inhibits the reaction [the compound results in increased expression of IL6 protein] (PMID 29272548)
- Corticosterone inhibits the reaction [the compound results in increased expression of IL6 mRNA] (PMID 28782715)
- [Corticosterone co-treated with the compound] results in increased expression of LIF mRNA (PMID 28782715)
- [Corticosterone co-treated with the compound] results in increased expression of OSM mRNA (PMID 28782715)
- AEOL 10150 inhibits the reaction [the compound results in increased expression of TNF protein] (PMID 29272548)
- [Corticosterone co-treated with the compound] results in increased expression of TNF mRNA (PMID 28782715)
- the compound promotes the reaction [XDH protein alternative form results in increased abundance of F2-Isoprostanes] (PMID 9789800)
- the compound promotes the reaction [XDH protein alternative form results in increased abundance of Reactive Oxygen Species] (PMID 9789800)
- Tubocurarine inhibits the reaction [the compound results in increased expression of XDH protein alternative form] (PMID 9789800)

Effects on cell and tissue processes:
- the compound results in decreased adult locomotory behavior (PMID 30389396)
- the compound results in decreased anterograde axonal transport, in Cerebral Cortex, Neurons, Cells, Cultured (PMID 31962143)
- the compound results in decreased anterograde axonal transport, in Cerebral Cortex, Axons (PMID 26718240)
- Lithium Chloride inhibits the reaction [the compound results in decreased anterograde axonal transport], in Cerebral Cortex, Neurons, Cells, Cultured (PMID 31962143)
- Methylene Blue inhibits the reaction [the compound results in decreased anterograde axonal transport], in Cerebral Cortex, Neurons, Cells, Cultured (PMID 31962143)
- the compound affects axonal transport, in Superior Colliculi, Axons (PMID 29894704)
- the compound affects cellular calcium ion homeostasis, in CA1 Region, Hippocampal, Neurons (PMID 32592718)
- [the compound affects cellular calcium ion homeostasis] which results in increased abundance of Calcium, in CA1 Region, Hippocampal, Neurons (PMID 32592718)
- Ketamine inhibits the reaction [[the compound affects cellular calcium ion homeostasis] which results in increased abundance of Calcium], in CA1 Region, Hippocampal, Neurons (PMID 32592718)
- Memantine inhibits the reaction [[the compound affects cellular calcium ion homeostasis] which results in increased abundance of Calcium], in CA1 Region, Hippocampal, Neurons (PMID 32592718)
- the compound results in increased cellular senescence, in CA3 Region, Hippocampal, Neurons (PMID 38745692)
- [the compound results in increased cellular senescence] which results in increased expression of CDKN2A protein, in CA3 Region, Hippocampal, Neurons (PMID 38745692)
- the compound results in decreased maintenance of blood-brain barrier, in Blood-Brain Barrier (PMID 35500718)
- [the compound results in decreased maintenance of blood-brain barrier] which results in increased expression of ALB protein, in Blood-Brain Barrier, Cerebral Cortex (PMID 35500718)
- the compound results in decreased motor behavior (PMID 30859209)
- Levetiracetam inhibits the reaction [the compound results in decreased motor behavior] (PMID 30859209)
- the compound results in decreased myelin maintenance, in Corpus Callosum, Axons (PMID 29894704)
- the compound results in increased necrotic cell death, in Brain, Neurons (PMID 28329845)
- Corticosterone affects the reaction [the compound affects neuroinflammatory response], in Brain (PMID 28782715)
- the compound affects neuroinflammatory response, in Brain (PMID 28782715)
- the compound results in decreased organelle localization, in Cerebral Cortex, Axons (PMID 26718240)
- the compound results in increased positive regulation of cytosolic calcium ion concentration, in Hippocampus, Neurons (PMID 30859209)
- Levetiracetam inhibits the reaction [the compound results in increased positive regulation of cytosolic calcium ion concentration], in Hippocampus, Neurons (PMID 30859209)
- AEOL 10150 inhibits the reaction [the compound results in increased positive regulation of oxidative stress-induced neuron death], in Piriform Cortex (PMID 29272548)
- AEOL 10150 inhibits the reaction [the compound results in increased positive regulation of oxidative stress-induced neuron death], in Hippocampus (PMID 29272548)
- AEOL 10150 inhibits the reaction [the compound results in increased positive regulation of oxidative stress-induced neuron death], in Amygdala (PMID 29272548)
- the compound results in increased positive regulation of oxidative stress-induced neuron death, in Piriform Cortex (PMID 29272548)
- the compound results in increased positive regulation of oxidative stress-induced neuron death, in Hippocampus (PMID 29272548)
- the compound results in increased positive regulation of oxidative stress-induced neuron death, in Amygdala (PMID 29272548)
- the compound results in decreased retrograde axonal transport, in Cerebral Cortex, Neurons, Cells, Cultured (PMID 31962143)
- the compound results in decreased retrograde axonal transport, in Cerebral Cortex, Axons (PMID 26718240)
- Lithium Chloride inhibits the reaction [the compound results in decreased retrograde axonal transport], in Cerebral Cortex, Neurons, Cells, Cultured (PMID 31962143)
- Methylene Blue inhibits the reaction [the compound results in decreased retrograde axonal transport], in Cerebral Cortex, Neurons, Cells, Cultured (PMID 31962143)

Compound: Isoflurophate (MeSH D007531)
